A biochemical reaction

Equation
UDP-N-acetyl-2-amino-2-deoxy-D-glucuronate <=> UDP-N-acetyl-D-galactosaminuronic acid

Compounds
UDP-N-acetyl-2-amino-2-deoxy-D-glucuronate (C04573, C17H25N3O18P2)
UDP-N-acetyl-D-galactosaminuronic acid (C13952, C17H25N3O18P2)

Substrate-product pairs
UDP-N-acetyl-2-amino-2-deoxy-D-glucuronate / UDP-N-acetyl-D-galactosaminuronic acid (RC00289)

Pathways
Biosynthesis of various nucleotide sugars (map00541)
Metabolic pathways (map01100)
Biosynthesis of nucleotide sugars (map01250)

Modules
UDP-GalNAcA biosynthesis, UDP-GlcNAc => UDP-GalNAcA (M01036)

Name of this reaction: UDP-N-acetyl-D-glucosaminuronate 4-epimerase
KEGG reaction R08706

Enzymes
UDP-N-acetyl-alpha-D-glucosaminouronate 4-epimerase (EC 5.1.3.45)
(EC 5.1.3.-)

Orthologs
UDP-N-acetylglucosamine/UDP-N-acetyl-alpha-D-glucosaminouronate 4-epimerase (wbpP, K02473)
UDP-N-acetyl-alpha-D-glucosaminouronate 4-epimerase (tviC, vipB, K22925)
